Mrps35 (MGI:MGI:2385255)
GO-CAM causal activity model. Organism: Mus musculus.

Other statements:
- Mrps35 (located in mitochondrion) [high throughput direct assay: PMID 18614015]